A pathway in Saccharomyces cerevisiae.

Steps of the pathway:
- lactose + H₂O leads to beta-D-galactose + beta-D-Glucose
- beta-D-galactose leads to alpha-D-Galactose (catalysed by GAL10)
- alpha-D-Galactose + ATP leads to Alpha-D-Galactose-1-Phosphate + ADP (catalysed by GAL1)
- Alpha-D-Galactose-1-Phosphate leads to glucose-1-phosphate (closed form) (catalysed by GAL7)
- glucose-1-phosphate (closed form) leads to glucose-6-phosphate (catalysed by (PGM2, PGM1))
- glucose-6-phosphate leads to [glycolysis]
- UDP-D-glucose is converted to UDP-galactose (catalysed by GAL7)
- UDP-galactose leads to UDP-D-glucose (catalysed by GAL10)

Gene products (5): PGM2, GAL10, GAL7, PGM1, GAL1

Small molecules: UDP-galactose (CHEBI:67119), alpha-D-Galactose (CHEBI:28061), beta-D-galactose, H₂O (CHEBI:15377), Alpha-D-Galactose-1-Phosphate (Wikidata Q3082858), UDP-D-glucose (CHEBI:46229), beta-D-Glucose (CHEBI:15903), glucose-1-phosphate (closed form) (CHEBI:16077), ATP (CAS 1927-31-7), lactose (CAS 63-42-3), ADP (CAS 58-64-0), glucose-6-phosphate (CHEBI:75150)

This is the pathway: Lactose degradation and galactose metabolism
Organism: Saccharomyces cerevisiae. WikiPathways WP546.
Classified as: galactose metabolic pathway; lactose degradation pathway

Based on yeastgenome.org.

Linked pathways: glycolysis
Notes on components:
- GAL10: GAL10 bifunctional protein
References:
- Majumdar S et al. (2004) UDPgalactose 4-epimerase from Saccharomyces cerevisiae. A bifunctional enzyme with aldose 1-epimerase activity. Eur J Biochem. PMID 14764091